Phosphatidylinositol phosphate biosynthesis: steps and enzymes across species

Class: Phospholipid metabolism. Curated in 15 organisms.

Members:
- Phosphatidylinositol phosphate synthase (EC 2.7.8.-), 10 proteins: a CDP-1,2-diacyl-sn-glycerol + 1D-myo-inositol 3-phosphate = a 1,2-diacyl-sn-glycero-3-phospho-(1D-myo-inositol-3-phosphate) + CMP + H(+); 1,2-di-(9Z-octadecenoyl)-sn-glycero-3-cytidine-5'-diphosphate + 1D-myo-inositol 3-phosphate = 1,2-di-(9Z-octadecenoyl)-sn-glycero-3-phospho-(1D-myo-inositol-3-phosphate) + CMP + H(+)
- Phosphatidylinositol 4,5-bisphosphate 3-kinase catalytic subunit alpha isoform (EC 2.7.1.137, 2.7.1.153, 2.7.11.1), 4 proteins: a 1,2-diacyl-sn-glycero-3-phospho-(1D-myo-inositol-4,5-bisphosphate) + ATP = a 1,2-diacyl-sn-glycero-3-phospho-(1D-myo-inositol-3,4,5-trisphosphate) + ADP + H(+); a 1,2-diacyl-sn-glycero-3-phospho-(1D-myo-inositol) + ATP = a 1,2-diacyl-sn-glycero-3-phospho-(1D-myo-inositol-3-phosphate) + ADP + H(+); L-seryl-[protein] + ATP = O-phospho-L-seryl-[protein] + ADP + H(+); 1,2-dioctanoyl-sn-glycero-3-phospho-(1D-myo-inositol-4,5-bisphosphate) + ATP = 1,2-dioctanoyl-sn-glycero-3-phospho-(1D-myo-inositol-3,4,5-trisphosphate) + ADP + H(+); 1-octadecanoyl-2-(5Z,8Z,11Z,14Z)-eicosatetraenoyl-sn-glycero-3-phospho-1D-myo-inositol 4,5-bisphosphate + ATP = 1-octadecanoyl-2-(5Z,8Z,11Z,14Z-eicosatetraenoyl)-sn-glycero-3-phospho-(1D-myo-inositol 3,4,5-triphosphate) + ADP + H(+)
- Phosphatidylinositol 4,5-bisphosphate 3-kinase catalytic subunit beta isoform (EC 2.7.1.153, 2.7.11.1), 3 proteins: a 1,2-diacyl-sn-glycero-3-phospho-(1D-myo-inositol-4,5-bisphosphate) + ATP = a 1,2-diacyl-sn-glycero-3-phospho-(1D-myo-inositol-3,4,5-trisphosphate) + ADP + H(+); 1-octadecanoyl-2-(5Z,8Z,11Z,14Z)-eicosatetraenoyl-sn-glycero-3-phospho-1D-myo-inositol 4,5-bisphosphate + ATP = 1-octadecanoyl-2-(5Z,8Z,11Z,14Z-eicosatetraenoyl)-sn-glycero-3-phospho-(1D-myo-inositol 3,4,5-triphosphate) + ADP + H(+); L-seryl-[protein] + ATP = O-phospho-L-seryl-[protein] + ADP + H(+)
- Phosphatidylinositol 4,5-bisphosphate 3-kinase catalytic subunit gamma isoform (EC 2.7.1.137, 2.7.1.153, 2.7.1.154, 2.7.11.1), 3 proteins: a 1,2-diacyl-sn-glycero-3-phospho-(1D-myo-inositol) + ATP = a 1,2-diacyl-sn-glycero-3-phospho-(1D-myo-inositol-3-phosphate) + ADP + H(+); a 1,2-diacyl-sn-glycero-3-phospho-(1D-myo-inositol-4,5-bisphosphate) + ATP = a 1,2-diacyl-sn-glycero-3-phospho-(1D-myo-inositol-3,4,5-trisphosphate) + ADP + H(+); a 1,2-diacyl-sn-glycero-3-phospho-(1D-myo-inositol 4-phosphate) + ATP = a 1,2-diacyl-sn-glycero-3-phospho-(1D-myo-inositol-3,4-bisphosphate) + ADP + H(+); L-seryl-[protein] + ATP = O-phospho-L-seryl-[protein] + ADP + H(+)
- Phosphatidylinositol 4,5-bisphosphate 3-kinase catalytic subunit delta isoform (EC 2.7.1.137, 2.7.1.153), 2 proteins: a 1,2-diacyl-sn-glycero-3-phospho-(1D-myo-inositol-4,5-bisphosphate) + ATP = a 1,2-diacyl-sn-glycero-3-phospho-(1D-myo-inositol-3,4,5-trisphosphate) + ADP + H(+); a 1,2-diacyl-sn-glycero-3-phospho-(1D-myo-inositol) + ATP = a 1,2-diacyl-sn-glycero-3-phospho-(1D-myo-inositol-3-phosphate) + ADP + H(+); 1-octadecanoyl-2-(5Z,8Z,11Z,14Z)-eicosatetraenoyl-sn-glycero-3-phospho-1D-myo-inositol 4,5-bisphosphate + ATP = 1-octadecanoyl-2-(5Z,8Z,11Z,14Z-eicosatetraenoyl)-sn-glycero-3-phospho-(1D-myo-inositol 3,4,5-triphosphate) + ADP + H(+)
